A biochemical reaction

Equation:
5,10-Methylenetetrahydrofolate + 3-Methyl-2-oxobutanoic acid + H2O <=> Tetrahydrofolate + 2-Dehydropantoate

Compounds:
- H2O (C00001, H2O)
- Tetrahydrofolate (C00101, C19H23N7O6)
- 3-Methyl-2-oxobutanoic acid (C00141, C5H8O3)
- 5,10-Methylenetetrahydrofolate (C00143, C20H23N7O6)
- 2-Dehydropantoate (C00966, C6H10O4)

Substrate-product pairs:
- Tetrahydrofolate / 5,10-Methylenetetrahydrofolate (RC00022)
- 3-Methyl-2-oxobutanoic acid / 2-Dehydropantoate (RC00200)

Pathways:
- Pantothenate and CoA biosynthesis (map00770)
- Metabolic pathways (map01100)
- Biosynthesis of secondary metabolites (map01110)
- Biosynthesis of cofactors (map01240)

Modules:
- Pantothenate biosynthesis, valine/L-aspartate => pantothenate (M00119)
- Pantothenate biosynthesis, 2-oxoisovalerate/spermine => pantothenate (M00913)
- Coenzyme A biosynthesis, archaea, 2-oxoisovalerate => 4-phosphopantoate => CoA (M00914)

Name of this reaction: 5,10-methylenetetrahydrofolate:3-methyl-2-oxobutanoate hydroxymethyltransferase
KEGG reaction R01226

Enzymes:
- 3-methyl-2-oxobutanoate hydroxymethyltransferase (EC 2.1.2.11)

Orthologs:
- 3-methyl-2-oxobutanoate hydroxymethyltransferase (panB, K00606): budding yeast ECM31; Arabidopsis KPHMT1, PANB2; E. coli panB

Comment:
- multi-step reaction

Cross-references:
- RHEA: 11827
